Reaction: H2O + 2-Hydroxy-4-(1-oxo-1,3-dihydro-2H-inden-2-ylidene)-but-2-enoic acid <-> Pyruvate + 2-Formyl-1-indanone (SABIO-RK)